Possible Homo sapiens genes, matched automatically to the figure's text: TF, STEAP3, HSPB1, IREB2, NCOA4, ATG7, ATG5, GPX4, KEAP1, SAT1, SLC7A1, SLC3A2, SLC1A5, KLHL27, GCH1, LPCAT3, LOX

Caption: Schematic illustration ferroptosis pathways. Regulatory mechanisms of ferroptosis are divided into three categories. The first pathway regulates iron metabolism, including Iron metabolic pathway, ATG5-ATG7-NCOA4 pathway, and P62-Keap1-NRF2 pathway. Second, it is regulated by the GSH/GPX4 pathway, including P53 pathway, System Xc-/GPX4 pathway, and Glutamine metabolic pathway. Third, it is associated with lipid metabolism, including Lipid metabolic pathway. In addition, Erastin acts on the mitochondria to induce ferroptosis. The FSP1-CoQ10-NAD(P)H and BH4-DHFR pathways exist as independent parallel systems, which cooperates with GPX4 and glutathione to inhibit phospholipid peroxidation and ferroptosis. MVA, mevalonate; GPX4, glutathione peroxidase 4; FSP1, ferroptosis suppressor protein 1; SAT1, spermine N1-acetyltransfersae 1; CDKN1A, cyclin-dependent kinase inhibitor 1A/P21; TF, transferrin; TFR1, transferrin receptor 1; DMT1, divalent metal ion transporter 1; ZIP8/14, zinc-iron regulatory protein family 8/14; HSPB1, Heat shock protein β-1; IREB2, iron response element-binding protein 2; HO-1, Heme oxygenase-1; FPN, Ferroportin; PUFAs, Polyunsaturated fatty acids; ACSL4, Acyl-CoA synthetase long-chain family member 4; LPCAT3, phospholipid choline acyltransferase 3; LOX, lipoxygenase; PE, phosphatidylethanolamine; NCOA4, Nuclear receptor coactivator 4; NRF2, nuclear factor erythroid 2-related factor 2; VDAC, Voltage-dependent anion channel; GCH1, cyclohydrolase-1; BH4, tetrahydrobiopterin; Gln, L-glutamine; Glu, L-glutamate.
Paper: Mechanisms and pharmacological applications of ferroptosis: a narrative review. Jing-Jing Zhang, et al. Ann Transl Med. 2021 Oct;9(19):1503. PMC8573439, F1
Pathway figure: Mechanisms and pharmacological applications of ferroptosis: a narrative review
